Pathway: L-methionine biosynthesis via de novo pathway
Organism: Pelagibacter ubique (strain HTCC1062)

Class: Amino-acid biosynthesis

Sub-pathway: O-acetyl-L-homoserine from L-homoserine
Step 1 of 1: Homoserine O-acetyltransferase, gene metXA (SAR11_0217), UniProt Q4FP51, EC 2.3.1.31
  L-homoserine + acetyl-CoA = O-acetyl-L-homoserine + CoA [RHEA:13701]
  Location: Cytoplasm
  Evidence for the pathway: by sequence model
